A KEGG ortholog group

## Reactions catalysed
  Indolepyruvate + NADPH + H+ + Oxygen <=> Indole-3-acetate + NADP+ + H2O + CO2 (R10181)

## Pathways
  Tryptophan metabolism (map00380)
  Metabolic pathways (map01100)
  Plant hormone signal transduction (map04075)

## Functional classification
  Enzymes > 1. Oxidoreductases > 1.14  Acting on paired donors, with incorporation or reduction of molecular oxygen > 1.14.13  With NADH or NADPH as one donor, and incorporation of one atom of oxygen into the other donor > 1.14.13.168  this ortholog

This ortholog is indole-3-pyruvate monooxygenase.
KEGG ortholog K11816
Symbol: YUCCA
EC: 1.14.13.168

## Genes in model organisms
  Arabidopsis thaliana (thale cress): YUC9, YUC3, YUC11, YUC10, YUC7, YUC2, YUC8, YUC1, YUC4, YUC6, YUC5
  Oryza sativa japonica (Japanese rice): 107275476, 107275580, 107275929, 107275993, 4325177, 4325178, 4326734, 4331709, 4334994, 4343079, 4351695, 4352328, 9267047, OsYUCCA1

## References
  Mashiguchi K et al. The main auxin biosynthesis pathway in Arabidopsis. Proc Natl Acad Sci U S A 108:18512-7 (2011) doi:10.1073/pnas.1108434108
  Zhao Y. Auxin biosynthesis: a simple two-step pathway converts tryptophan to indole-3-acetic acid in plants. Mol Plant 5:334-8 (2012) doi:10.1093/mp/ssr104
